succinate(2-)
Type: small molecule
Organism: Homo sapiens
Identifier: CHEBI:30031

Curated causal relations that act on it:
- Citric_Acid_Cycle (phenotype) up-regulates succinate(2-) (small molecule).
  Evidence (PMID 28185716; Homo sapiens): CII (SDH) comprises four subunits (SDHA, SDHB, SDHC, and SDHD) encoded by nuclear DNA (nDNA). In additional to its role in OXPHOS, SDH is a component of the TCA cycle, making a functional link between these two essential processes [2–6]. In the TCA cycle, SDH oxidizes succinate to fumarate [3,7]. As part of OXPHOS, SDH transfers electrons from succinate via its [Fe–S] clusters to ubiquinone (UbQ)
- ALDH5A1 (Succinate-semialdehyde dehydrogenase, mitochondrial) up-regulates the quantity of succinate(2-) (small molecule) by chemical modification.
  Evidence (PMID 19300440; Homo sapiens): Succinic semialdehyde dehydrogenase (SSADH) is involved in the final degradation step of the inhibitory neurotransmitter gamma-aminobutyric acid by converting succinic semialdehyde to succinic acid in the mitochondrial matrix.
- BBOX1 (Gamma-butyrobetaine dioxygenase) up-regulates the quantity of succinate(2-) (small molecule) by chemical modification.
  Evidence (PMID 11802770; Homo sapiens): In the last step, butyrobetaine is hydroxylated on the 3-position by γ-butyrobetaine dioxygenase (BBD; EC 1.14.11.1) to yield carnitine.
- Succinyl-CoA ATP variant (complex: SUCLG1, SUCLA2) up-regulates the quantity of succinate(2-) (small molecule) by chemical modification.
  Evidence (PMID 27487822; Homo sapiens): In the citric acid cycle, succinyl-CoA synthetase (SCS) catalyzes the only step that provides substrate-level phosphorylation: succinyl-CoA + NDP + Pi = succinate + CoA + NTP, where N is adenosine or guanosine and the reaction requires magnesium ions.
- Succinyl-CoA GTP variant (complex: SUCLG1, SUCLG2) up-regulates the quantity of succinate(2-) (small molecule) by chemical modification.
  Evidence (PMID 27487822; Homo sapiens): In the citric acid cycle, succinyl-CoA synthetase (SCS) catalyzes the only step that provides substrate-level phosphorylation: succinyl-CoA + NDP + Pi = succinate + CoA + NTP, where N is adenosine or guanosine and the reaction requires magnesium ions.
- TMLHE (Trimethyllysine dioxygenase, mitochondrial) up-regulates the quantity of succinate(2-) (small molecule) by chemical modification.
  Evidence (PMID 11431483; Homo sapiens): Epsilon-N-Trimethyllysine hydroxylase (EC ) is the first enzyme in the biosynthetic pathway of l-carnitine and catalyzes the formation of beta-hydroxy-N-epsilon-trimethyllysine from epsilon-N-trimethyllysine, a reaction dependent on alpha-ketoglutarate, Fe(2+), and oxygen.
- 2-oxoglutarate(2-) (small molecule) up-regulates the quantity of succinate(2-) (small molecule) as its precursor.
  Evidence (PMID 11431483; Homo sapiens): Epsilon-N-Trimethyllysine hydroxylase (EC ) is the first enzyme in the biosynthetic pathway of l-carnitine and catalyzes the formation of beta-hydroxy-N-epsilon-trimethyllysine from epsilon-N-trimethyllysine, a reaction dependent on alpha-ketoglutarate, Fe(2+), and oxygen.
- 4-oxobutanoate (small molecule) up-regulates the quantity of succinate(2-) (small molecule) as its precursor.
  Evidence (PMID 19300440; Homo sapiens): Succinic semialdehyde dehydrogenase (SSADH) is involved in the final degradation step of the inhibitory neurotransmitter gamma-aminobutyric acid by converting succinic semialdehyde to succinic acid in the mitochondrial matrix.
- succinyl-CoA(5-) (small molecule) up-regulates the quantity of succinate(2-) (small molecule) as its precursor.
  Evidence (PMID 27487822; Homo sapiens): In the citric acid cycle, succinyl-CoA synthetase (SCS) catalyzes the only step that provides substrate-level phosphorylation: succinyl-CoA + NDP + Pi = succinate + CoA + NTP, where N is adenosine or guanosine and the reaction requires magnesium ions.
- Succinate dehydrogenase-Mitochondrial respiratory chain complex II (complex: SDHB, tri-mu-sulfido-mu3-sulfido-triiron, SDHD, SDHC, Fe2S2 iron-sulfur cluster, tetra-mu3-sulfido-tetrairon, SDHA) down-regulates the quantity of succinate(2-) (small molecule) by chemical modification.
  Evidence (PMID 16143825; Homo sapiens): Mitochondrial succinate dehydrogenase (SDH) consists merely of four nuclearly encoded subunits. It participates in the electron transfer in the respiratory chain and in succinate catabolism in the Krebs cycle. The SDH enzyme, also known as respiratory chain complex II, faces the mitochondrial matrix and is bound to the inner membrane. The human enzyme readily oxidizes succinate to fumarate, while the reverse reaction is hardly detectable in most human cells and tissues under standard conditions.